Wnt/Beta-catenin signaling pathway potentially contributes to PTC progress
Novel role of lncRNAs regulatory network in papillary thyroid cancer. Yuanhao Su, et al. Biochem Biophys Rep. 2024 Jul;38(NA). PMC10909982, F5

The Wnt/β-catenin signaling pathway potentially contributes to PTC progress. β-catenin is phosphorylated and degraded when the Wnt signal is absent. However, upon activation of the Wnt signal by binding to Frizzled family proteins and its ligand Wnt, the protein tyrosine kinase Dishevelled (Dvl) gets activated, protecting phosphorylated β-catenin from degradation. The β-catenin then enters the nucleus through nuclear pore complexes where it binds with TCF/LEF transcription factors to promote transcription of target genes such as c-Myc and cyclin D1 involved in cellular proliferation

Text mining of the figure suggests these Homo sapiens genes: CTNNB1, APC, CCND1
